Compound: Palygorskite
KEGG compound C19288
Also called: Attapulgite

## Properties
- Formula: Mg(Al,Fe)Si4O10(OH). 4H2O

## Cross-references
- CAS: 12174-11-7
- PubChem: 124489960
- ChEBI: 82365
